MNXR116774: RXN-11195.c

Reaction: NADH (MNXM10) + 2 a ferrihemoglobin (MNXM17642) = 2 a ferrohemoglobin (MNXM11562) + H(+) (MNXM1) + NAD(+) (MNXM8)
Mass and charge balanced.
EC numbers: 1.6.2.2 (cytochrome-b5 reductase)

The same reaction in each source database:
- MetaCyc RXN-11195: 2 a ferrihemoglobin + NADH => 2 a ferrohemoglobin + NAD+ + H+
- ModelSEED rxn21477 (RXN-11195.c): NADH + 2 Ferrihemoglobins = NAD + H+ + 2 Ferrohemoglobins
